Ortholog: GPN-loop GTPase
KEGG ortholog K24104
Symbol: GPN

[Functional classification]
  KEGG Orthology (KO) > Brite Hierarchies > Protein families: genetic information processing > Transcription machinery
  Transcription machinery > Eukaryotic type > RNA polymerase II system > Other transcription-related factors > Others

[Genes in model organisms]
  Homo sapiens (human): GPN1, GPN3, GPN2
  Mus musculus (house mouse): Gpn2, Gpn3, Gpn1
  Drosophila melanogaster (fruit fly): CG10222, CG2656, CG3704
  Caenorhabditis elegans (nematode): B0207.6, gop-2, gex-4
  Saccharomyces cerevisiae (budding yeast): NPA3, GPN3, GPN2
  Arabidopsis thaliana (thale cress): AT4G12790, QQT2, QQT1
  Rattus norvegicus (rat): Gpn3, Gpn2, Gpn1
  Danio rerio (zebrafish): gpn3, gpn2, gpn1
  Schizosaccharomyces pombe (fission yeast): npa3, gpn2, fet5
  Oryza sativa japonica (Japanese rice): 4329653, 4332638, 4332772, 4333905

[Cross-references]
  COG: COG1100

[References]
  Nitta M et al. A novel cytoplasmic GTPase XAB1 interacts with DNA repair protein XPA. Nucleic Acids Res 28:4212-8 (2000) PMID:11058119
